MNXR112066: R08524

Reaction: 3,3',5-triiodo-L-thyronine (MNXM1013) = Thyroglobulin triiodothyronine (MNXM13042)
Not balanced or not checked.
Compounds:
- 3,3',5-triiodo-L-thyronine (MNXM1013; chebi:533015), C15H12I3NO4, charge 0, SMILES [NH3+][C@@H](CC1=CC(I)=C(OC2=CC=C(O)C(I)=C2)C(I)=C1)C(=O)[O-]
- Thyroglobulin triiodothyronine (MNXM13042; chebi:80690), C16H11I3N2O4*2, charge 0, SMILES [*]NC(=O)[C@H](CC1=CC(I)=C(OC2=CC=C(O)C(I)=C2)C(I)=C1)NC([*])=O

The same reaction in each source database:
- KEGG R08524: Thyroglobulin triiodothyronine <=> Triiodothyronine
- ModelSEED rxn12167 (R08524): Thyroglobulin triiodothyronine = T3
